MIR5681A (Homo sapiens): relations recorded in Comparative Toxicogenomics Database

MIR5681A is affected by decabromodiphenyl ether [PMID 34166751].